EC 3.1.3.101: validoxylamine A 7'-phosphate phosphatase

Class: Hydrolases (EC 3.-.-.-) > Acting on ester bonds (EC 3.1.-.-) > Phosphoric monoester hydrolases (EC 3.1.3.-)
Reaction catalysed:
- validoxylamine A 7'-phosphate + H2O = validoxylamine A + phosphate
Rhea reactions: validoxylamine A 7'-phosphate + H2O = validoxylamine A + phosphate (RHEA:49400)
Comments:
- The enzyme, characterized from the bacterium Streptomyces hygroscopicus subsp. limoneus, is involved in the biosynthesis of the antifungal agent validamycin A.
Cofactors recorded on its proteins: Mg(2+) (1), Mn(2+) (1), Co(2+) (1)

Swiss-Prot proteins (1 in 1 organisms):
- Streptomyces hygroscopicus subsp. limoneus: vldH (Q15JF8)
